Pathway figure: Sequencing, Analysis, and Annotation of Expressed Sequence Tags for Camelus dromedarius
Paper: Sequencing, Analysis, and Annotation of Expressed Sequence Tags for Camelus dromedarius . Abdulaziz M. Al-Swailem, et al. PLoS One. 2010;5(5):e10720. PMC2873428, F8
Automatic matches of the figure's words to Homo sapiens gene names (unchecked): MKKS, GSK3B, KEAP1

Caption: Most significantly associated pathway (NRF-2 mediated oxidative stress response pathway) by the data set of 8,405 genes found in camel ESTs shared by human, mouse, rat, and bovine using IPA. Molecules that exist in the data set are shown in red.
